A biosynthetic gene cluster
Organism: Halorussus salinus (NCBI taxon 1364935)
Biosynthetic class: ribosomal, RiPP
Locus: ML974127.1, positions 1462774-1469467
Annotation: completeness unknown, quality questionable, entry retired (Missing gene annotations).

References: doi:10.21203/rs.3.rs-1476892/v1

This cluster makes archalan γ (MIBiG BGC0002705).

Compounds
archalan γ